Pyridoxine 5'-phosphate biosynthesis in Nitratidesulfovibrio vulgaris (strain DP4) (Desulfovibrio vulgaris)

Class: Cofactor biosynthesis

Sub-pathway: pyridoxine 5'-phosphate from D-erythrose 4-phosphate
Step 5 of 5: Pyridoxine 5'-phosphate synthase, gene pdxJ (Dvul_1256), UniProt A1VCV9, EC 2.6.99.2
  3-amino-2-oxopropyl phosphate + 1-deoxy-D-xylulose 5-phosphate = pyridoxine 5'-phosphate + phosphate + 2 H2O + H(+) [RHEA:15265]
  Location: Cytoplasm
  Function: Catalyzes the complicated ring closure reaction between the two acyclic compounds 1-deoxy-D-xylulose-5-phosphate (DXP) and 3-amino-2-oxopropyl phosphate (1-amino-acetone-3-phosphate or AAP) to form pyridoxine 5'-phosphate (PNP) and inorganic phosphate.
  Evidence for the pathway: by sequence model
